MNXR99504: Iron (II) transport via ABC system

Reaction: Fe(2+) (MNXM1370983) [side 1] + H(+) (MNXM1) [side 1] + ADP (MNXM40333) [side 1] + phosphate (MNXM9) [side 1] = Fe(2+) (MNXM1370983) [side 2] + ATP (MNXM3) [side 1] + H2O (WATER) [side 1]
Mass and charge balanced. Transport between compartments.
Compounds:
- Fe(2+) (MNXM1370983; chebi:29033), Fe, charge 2, SMILES [Fe+2]
- H(+) (MNXM1; mnx:PROTON), H, charge 1, SMILES [H+]
- ADP (MNXM40333; chebi:456216), C10H12N5O10P2, charge -3, SMILES NC1=NC=NC2=C1N=CN2[C@@H]1O[C@H](COP(=O)([O-])OP(=O)([O-])[O-])[C@@H](O)[C@H]1O
- phosphate (MNXM9; chebi:43474), HO4P, charge -2, SMILES [H]OP(=O)([O-])[O-]
- ATP (MNXM3; chebi:30616), C10H12N5O13P3, charge -4, SMILES NC1=NC=NC2=C1N=CN2[C@@H]1O[C@H](COP(=O)([O-])OP(=O)([O-])OP(=O)([O-])[O-])[C@@H](O)[C@H]1O
- H2O (WATER; mnx:WATER), H2O, charge 0, SMILES [H]O[H]

The same reaction in each source database:
- BiGG FE2abc (Iron (II) transport via ABC system): ADP C10H12N5O10P2 [cytosol] + Fe2+ mitochondria [cytosol] + H+ [cytosol] + Phosphate [cytosol] = ATP C10H12N5O13P3 [cytosol] + H2O H2O [cytosol] + Fe2+ mitochondria [extracellular]
- BiGG FE2abcpp (Iron (II) transport via ABC system (periplasm)): ADP C10H12N5O10P2 [cytosol] + Fe2+ mitochondria [cytosol] + H+ [cytosol] + Phosphate [cytosol] = ATP C10H12N5O13P3 [cytosol] + H2O H2O [cytosol] + Fe2+ mitochondria [periplasm]
- ModelSEED rxn05555 (iron (II) transport via ABC system; FE2abc; iron-IItransportviaABCsystem): H2O [inside] + ATP [inside] + Fe+2 [outside] = ADP [inside] + Phosphate [inside] + H+ [inside] + Fe+2 [inside]
- ModelSEED rxn08472 (iron (II) transport via ABC system (periplasm); FE2abcpp; iron (II) transport via ABC system; iron-IItransportviaABCsystem): H2O [inside] + ATP [inside] + Fe+2 [outside] = ADP [inside] + Phosphate [inside] + H+ [inside] + Fe+2 [inside]
- VMH FE2abc: Water [cytosol] + ATP [cytosol] + Fe2+ [extracellular] => h [cytosol] + ADP [cytosol] + hydrogenphosphate [cytosol] + Fe2+ [cytosol]
- VMH FE2abcpp: Water [cytosol] + ATP [cytosol] + Fe2+ [periplasm] => h [cytosol] + ADP [cytosol] + hydrogenphosphate [cytosol] + Fe2+ [cytosol]
